Target: MTURN
Organism: Homo sapiens
Identifier: Q8N3F0
Protein name: Maturin

Regulation collected from pathway and interaction resources:
1. CHUK (Inhibitor of nuclear factor kappa-B kinase subunit alpha) inhibits MTURN [PhosphoSite, SIGNOR; PMID 28704656]
2. CHUK+IKBKB+IKBKG complex inhibits MTURN [SIGNOR; PMID 28704656]
3. MYC (Myc proto-oncogene protein) activates MTURN [SPIKE; PMID 17093053]
4. Signalling regulators without a cited paper, each acts on MTURN: IKBKB [PhosphoSite]
5. AR (Androgen receptor) regulates transcription of MTURN [HTRIdb; PMID 20610535]
6. FOXP3 (Forkhead box protein P3) regulates transcription of MTURN [HTRIdb; PMID 20554955]
7. Phosphorylation at Ser58 by CHUK [PhosphoSite, SIGNOR; PMID 28704656]; IKBKG [PhosphoSite, SIGNOR; PMID 28704656]; IKBKB [PhosphoSite, SIGNOR; PMID 28704656]

Intercellular roles and location: intracellular